# probable glycosyl hydrolase (PA2160); also called glgX

Organism: Pseudomonas aeruginosa PAO1
Location: Cytoplasmic
General function: carbohydrate metabolic process, glycogen catabolic process
Specific function: hydrolase activity, hydrolyzing O-glycosyl compounds, glycogen debranching enzyme activity, catalytic activity, cation binding